EIF1P7 (Homo sapiens): relations recorded in Comparative Toxicogenomics Database

EIF1P7 is affected by methylparaben [PMID 31745603].